isoleucine N-monooxygenase
EC 1.14.14.39
Class: Oxidoreductases > Acting on paired donors, with incorporation or reduction of molecular oxygen > With reduced flavin or flavoprotein as one donor, and incorporation of one atom of oxygen into the other donor
Systematic name: L-isoleucine,[reduced NADPH---hemoprotein reductase]:oxygen oxidoreductase (N-hydroxylating)
Also called: CYP79D3 (gene name); CYP79D4 (gene name)

Reaction
  L-isoleucine + 2 [reduced NADPH---hemoprotein reductase] + 2 O2 = (1E,2S)-2-methylbutanal oxime + 2 [oxidized NADPH---hemoprotein reductase] + CO2 + 3 H2O (overall reaction)
  (1a) L-isoleucine + [reduced NADPH---hemoprotein reductase] + O2 = N-hydroxy-L-isoleucine + [oxidized NADPH---hemoprotein reductase] + H2O
  (1b) N-hydroxy-L-isoleucine + [reduced NADPH---hemoprotein reductase] + O2 = N,N-dihydroxy-L-isoleucine + [oxidized NADPH---hemoprotein reductase] + H2O
  (1c) N,N-dihydroxy-L-isoleucine = (1E,2S)-2-methylbutanal oxime + CO2 + H2O (spontaneous)

Reactions in KEGG
  L-Isoleucine + Oxygen + [Reduced NADPH---hemoprotein reductase] <=> N-Hydroxy-L-isoleucine + [Oxidized NADPH---hemoprotein reductase] + H2O (R10027)
  N-Hydroxy-L-isoleucine + Oxygen + [Reduced NADPH---hemoprotein reductase] <=> N,N-Dihydroxy-L-isoleucine + [Oxidized NADPH---hemoprotein reductase] + H2O (R10028)
  N,N-Dihydroxy-L-isoleucine <=> (E)-2-Methylbutanal oxime + CO2 + H2O (R10029)
  L-Valine + Oxygen + [Reduced NADPH---hemoprotein reductase] <=> N-Hydroxy-L-valine + [Oxidized NADPH---hemoprotein reductase] + H2O (R10031)
  N-Hydroxy-L-valine + Oxygen + [Reduced NADPH---hemoprotein reductase] <=> N,N-Dihydroxy-L-valine + [Oxidized NADPH---hemoprotein reductase] + H2O (R10032)
  N,N-Dihydroxy-L-valine <=> (E)-2-Methylpropanal oxime + CO2 + H2O (R10033)
  L-Isoleucine + 2 Oxygen + 2 [Reduced NADPH---hemoprotein reductase] <=> (E)-2-Methylbutanal oxime + 2 [Oxidized NADPH---hemoprotein reductase] + CO2 + 3 H2O (R09403)

Substrates
  L-isoleucine; [reduced NADPH---hemoprotein reductase]; O2; N-hydroxy-L-isoleucine; N,N-dihydroxy-L-isoleucine

Products
  (1E,2S)-2-methylbutanal oxime; [oxidized NADPH---hemoprotein reductase]; CO2; H2O; N-hydroxy-L-isoleucine; N,N-dihydroxy-L-isoleucine

Pathways
  Cyanoamino acid metabolism (map00460)
  Glucosinolate biosynthesis (map00966)
  Metabolic pathways (map01100)
  Biosynthesis of secondary metabolites (map01110)

Comment
  This cytochrome P-450 (heme-thiolate) enzyme, found in plants, catalyses two successive N-hydroxylations of L-isoleucine, the committed step in the biosynthesis of the cyanogenic glucoside lotaustralin. The product of the two hydroxylations, N,N-dihydroxy-L-isoleucine, is labile and undergoes dehydration followed by decarboxylation, producing the oxime. It is still not known whether the decarboxylation is spontaneous or catalysed by the enzyme. The enzyme can also accept L-valine, but with a lower activity. cf. EC 1.14.14.38, valine N-monooxygenase.

Orthologs
  isoleucine N-monooxygenase (CYP79D3_4, K14984)

History
  EC 1.14.14.39 created 2010 as EC 1.14.13.117, transferred 2017 to EC 1.14.14.39

References
  Andersen MD et al. Cytochromes P-450 from cassava (Manihot esculenta Crantz) catalyzing the first steps in the biosynthesis of the cyanogenic glucosides linamarin and lotaustralin. Cloning, functional expression in Pichia pastoris, and substrate specificity of the isolated recombinant enzymes. J Biol Chem 275:1966-75 (2000) PMID:10636899
  Forslund K et al. Biosynthesis of the nitrile glucosides rhodiocyanoside A and D and the cyanogenic glucosides lotaustralin and linamarin in Lotus japonicus. Plant Physiol 135:71-84 (2004) PMID:15122013
